Pathway figure: Functionally grouped network visualization for epigenetically upregulated and downregulated genes
Paper: Whole Genome DNA Methylation and Gene Expression Profiling of Oropharyngeal Cancer Patients in North-Eastern India: Identification of Epigenetically Altered Gene Expression Reveals Potential Biomarkers. Lastborn Marthong, et al. Front Genet. 2020;11:986. PMC7578381, FIGURE 6
Text mining of the figure suggests these Homo sapiens genes: SLAMF1, CD38, FMO2, FERMT3, ALDH3A1, WIPF1, P2RX1, TNFAIP6, KRT78, PTPRC, KRT32, GNS, KRT40, OSCAR, BIN2, HK3, LILRA2, KRT3, KRT76, LAG3, KRT16, TREML2, BTLA, PKP3, DSP, CD300LF, TGM5, LILRB2, KRT13, PPL

Caption: Functionally grouped network visualization for epigenetically upregulated and downregulated genes. Each Node represents a pathway and the node size represents the particular term’s enrichment significance (P-value). Genes highlighted in blue are of epigenetically significant genes. Epigenetically upregulated genes were found to be over-represented in immune system pathways and osteoclast differentiation pathways indicating immune evasion and bone marrow invasion (A) potential of tumor derived oropharyngeal cancer cells. Enrichment of epigenetically silenced genes in the xenobiotic metabolism (B) pathway suggests reduced carcinogen tolerance in oropharyngeal cancer cells. Also epigenetic down regulation of keratinization (C) pathway related genes indicate escape from growth inhibition by cell to cell adhesion.
